Overactivation, NMDARs leads to Neuroinflammation
Key event relationship 3071, AOP-Wiki
Upstream event: Overactivation, NMDARs
Downstream event: Neuroinflammation

Part of:
- Neuron defect induced early behavioral change (AOP 471)